# Bmp7
Organism: Mus musculus
Protein name: Bone morphogenetic protein 7

Ligands in cell-cell communication lists:
- A0A0G2JEU2: listed by OmniPath ligrecextra; inhibition
- A6H5Z6: listed by OmniPath ligrecextra; inhibition
- Grem1 (Gremlin-1): listed by OmniPath ligrecextra; inhibition
- Grem2 (Gremlin-2): listed by OmniPath ligrecextra; inhibition
- Lefty1 (Left-right determination factor 1): listed by OmniPath ligrecextra; inhibition
- Lefty2 (Left-right determination factor 2): listed by OmniPath ligrecextra; inhibition
- Nbl1 (Neuroblastoma suppressor of tumorigenicity 1): listed by OmniPath ligrecextra; inhibition
- Nog (Noggin): listed by OmniPath ligrecextra; inhibition; PMID 12478285, 17145710, 8570652